2-hydroxy fatty acid
====================

SwissLipids class SLM:000501422.
Parent class: Hydroxy fatty acids
Formula: C2H2O3R
SMILES: OC([*])C([O-])=O
ChEBI: CHEBI:76176
Lipid structures in the class: 1
PMIDs: 16998236, 17901466